Fbxw2 (MGI:MGI:1353435)
Organism: Mus musculus
Type: Gene Ontology causal activity model

Annotated activities:
- Fbxw2 has protein binding; input Skp1 [PMID 19398581]
- Fbxw2 has protein binding; input Rbx1 [PMID 19398581]
- Fbxw2 has protein binding; input Cul1 [PMID 19398581]
Other statements:
- Fbxw2 (located in cytoplasm) [PMID 11735228]
- Fbxw2 (located in not nucleus) [PMID 11735228]